The Hechtian growth oscillator
The Role of the Primary Cell Wall in Plant Morphogenesis. Derek T. A. Lamport, et al. Int J Mol Sci. 2018 Sep;19(9):2674. PMC6165521, F2

The Hechtian growth oscillator. Regulators of the plasma membrane H+-ATPase reflect its two major roles: 1. It maintains negative inner membrane potential and enhances anion exit and cation entry; 2. It dissociates AGP-Ca2+ as a source of cytosolic Ca2+. Green arrows indicate upregulation or red represent downregulation, with exceptions where the mechanism remains to be elucidated. Auxin activates H+-ATPase. cf. : Plasma membrane H+-ATPase regulation is central to plant biology []; the effects of high steady state auxin levels on root cell elongation in Brachypodium []; auxin-driven morphogenetic patterns depend on unidirectional fluxes []; the evolution of auxin signaling and PIN proteins []; what initiates auxin biosynthesis remains unknown []; auxin activates the plasma membrane H+-ATPase via phosphorylation []. Abscisic acid negative regulation: decreases steady-state levels of phosphorylated H+-ATPase possibly by promoting dephosphorylation via a protein phosphatase [] and suppresses hypocotyl elongation in Arabidopsis []; abscisic acid stress signalling evolved in algal progenitors []. Blue light: the blue light photoreceptor pigment phototropin increases cytosolic Ca2+ []. Brassinosteroids: Increase cytosolic Ca2+ via increased auxin levels []. Cytokinins enhance cell division by unknown mechanisms. Ethylene upregulates auxin biosynthesis in the Arabidopsis root apex and inhibits root cell expansion []; thus, anthranilate synthase mutants yield ethylene-insensitive root growth phenotypes. Ethylene specifically inhibits the most rapid growth phase of expanding cells—normally the root hair initiation zone but ethylene moves it much closer to the tip. Auxin and ethylene act synergistically to control root elongation, root hair formation, lateral root formation and hypocotyl elongation []. Ethylene modulates root elongation through altering auxin transport: Ethylene binds to receptor proteins such as ETR1 and EIN2 controlling transcription factor EIN3 that targets ERF1, the ethylene response factor that regulates diverse genes, most likely tissue-specific. In shoots, auxin moves from the apex to the base []. PIN1 mutants decrease auxin transport in inflorescences while PIN2, PIN3, and PIN7 mutants decrease polar auxin transport in roots. In roots, auxin moves rootward via PIN1, PIN3, and PIN7 in the central cylinder and shootward in the outer cell layers via PIN2 which mediates gravitropism. Ethylene-induced auxin synthesis involves the α and β subunits of anthranilate synthase []. Fusicoccin: The fungal toxin fusicoccin fills a cavity in the interaction surface between PM H+-ATPase and 14-3-3 proteins to form a tight bridge that activates the ATPase irreversibly []. Gibberellins increase cytosolic Ca2+ via a DELLA-independent signalling pathway []. Gravity: in root gravitropism, auxin regulates root curvature via apoplastic pH and a Ca2+-dependent signalling pathway []; PIN proteins responsible for polar auxin transport and gravitropism reviewed in []; in microgravity, cucumber seedling PIN protein distribution is parallel to the minor root axis. However, a 1 g force re-aligns PIN1 to the lower side of the endodermis thus facilitating auxin transport from the upper side of the root to the lower side. Similarly, PIN3 and PIN7 of the gravity sensing columella also re-align to the lower side []. Nitric oxide: high apical levels of reactive oxygen species (ROS) in Arabidopsis root hairs suggest possible activation of a Ca2+ channel that modulates root hair-tip growth []. Red light: the elevation of auxin levels is well established as an early event, in response to response to prolonged shade. During an initial triggering phase, phytochrome interacting factors (PIFs) bind to the promoters of auxin synthesis genes and generate a burst of auxin that promotes growth []. ROS: NADPH oxidase generates active oxygen species that activate Ca2+ channels and regulate cell expansion and root morphogenesis [].

Candidate Homo sapiens genes, from OCR of the figure and alias matching: IK, DYRK3, TNFSF14, DYNLL1, SEMA6A
